1-chloro-3-nitrobenzene + NADH + O2 = 3-chlorocatechol + nitrite + NAD(+)
Rhea reaction RHEA:57808

Left side:
- 1-chloro-3-nitrobenzene: CHEBI:82420; formula C6H4ClNO2, charge 0; SMILES O=[N+]([O-])c1cccc(Cl)c1
- NADH [NADH(2−)]: CHEBI:57945; formula C21H27N7O14P2, charge -2; SMILES NC(=O)C1=CN([C@@H]2O[C@H](COP(=O)([O-])OP(=O)([O-])OC[C@H]3O[C@@H](n4cnc5c(N)ncnc54)[C@H](O)[C@@H]3O)[C@@H](O)[C@H]2O)C=CC1
- O2 [dioxygen]: CHEBI:15379; formula O2, charge 0; SMILES O=O
Right side:
- 3-chlorocatechol: CHEBI:27715; formula C6H5ClO2, charge 0; SMILES Oc1cccc(Cl)c1O
- nitrite: CHEBI:16301; formula NO2, charge -1; SMILES O=N[O-]
- NAD(+) [NAD(1−)]: CHEBI:57540; formula C21H26N7O14P2, charge -1; SMILES NC(=O)c1ccc[n+]([C@@H]2O[C@H](COP(=O)([O-])OP(=O)([O-])OC[C@H]3O[C@@H](n4cnc5c(N)ncnc54)[C@H](O)[C@@H]3O)[C@@H](O)[C@H]2O)c1
Reaction SMILES (left to right): O=[N+]([O-])C1=CC=CC(Cl)=C1.NC(=O)C1=CN([C@@H]2O[C@H](COP(=O)([O-])OP(=O)([O-])OC[C@H]3O[C@@H](N4C=NC5=C4N=CN=C5N)[C@H](O)[C@@H]3O)[C@@H](O)[C@H]2O)C=CC1.O=O>>OC1=CC=CC(Cl)=C1O.O=N[O-].NC(=O)C1=CC=C[N+]([C@@H]2O[C@H](COP(=O)([O-])OP(=O)([O-])OC[C@H]3O[C@@H](N4C=NC5=C4N=CN=C5N)[C@H](O)[C@@H]3O)[C@@H](O)[C@H]2O)=C1
Status: approved, chemically balanced.
Cross-references: MetaCyc RXN-16794

Literature: PMID:11823201
